N-(sulfonatooxy)prop-2-enimidothioate sulfolyase
Rhea reaction RHEA:69252

Enzyme classification: EC 4.8.1.8, N-(sulfonatooxy)prop-2-enimidothioate sulfolyase
Equation: (Z)-N-(sulfonatooxy)prop-2-enimidothioate = 2-(thiiran-2-yl)acetonitrile + sulfate
Left side:
- (Z)-N-(sulfonatooxy)prop-2-enimidothioate: CHEBI:183062; formula C4H5NO4S2, charge -2; SMILES C=CC/C([S-])=N/OS(=O)(=O)[O-]
Right side:
- 2-(thiiran-2-yl)acetonitrile: CHEBI:183064; formula C4H5NS, charge 0; SMILES N#CCC1CS1
- sulfate: CHEBI:16189; formula O4S, charge -2; SMILES O=S(=O)([O-])[O-]
Reaction SMILES (left to right): C=CC/C([S-])=N/OS(=O)(=O)[O-]>>N#CCC1CS1.O=S(=O)([O-])[O-]
Status: approved, chemically balanced.
Cross-references: MetaCyc RXN-18221; KEGG R13134
Specific form of: a (Z)-N-(sulfonatooxy)alkenimidothioate = an epithionitrile + sulfate (RHEA:69228)

Enzymes curated in Swiss-Prot (2 proteins, 2 organisms):
- Lepidium sativum (Garden cress): TFP, Phenyl-N-(sulfonatooxy)methanimidothioate sulfolyase (A1XLE2; experimental; PMID:17139450)
- Thlaspi arvense (Field penny-cress): TFP, N-(sulfonatooxy)prop-2-enimidothioate sulfolyase (G1FNI6; experimental; PMID:21783213)

Literature: PMID:21783213, PMID:11752388, PMID:18987211, PMID:17139450, PMID:19224919
